TNF signalling
Organism: Mus musculus
Source: CellChatDB v2

Ligand -> receptor pairs (+ joins subunits):
1. Tnf -> Tnfrsf1a (secreted signaling; KEGG: mmu04060)
2. Tnf -> Tnfrsf1b (secreted signaling; KEGG: mmu04060)

Ligand-side genes: Tnf (Tumor necrosis factor)
Receptor genes: Tnfrsf1a (Tumor necrosis factor receptor superfamily member 1A); Tnfrsf1b (Tumor necrosis factor receptor superfamily member 1B)